Curated chemical-gene interactions, Comparative Toxicogenomics Database
Organism: Mus musculus

Interactions in context:
- the compound binds to and results in increased activity of NR1I2 protein (PMID 21115097)

Compound: Disulfoton (MeSH D004222)
